Relations of Homo sapiens LHPP in Comparative Toxicogenomics Database, through Pathway Commons
Pathway Commons computed the links between genes from records about chemicals. Many just mean that two genes share a chemical or a treatment in the cited papers.

LHPP has its expression controlled by INS [PMID 28628672].
LHPP has its state changed by ABCB1 [PMID 25728017, 28903495]; ALAD [PMID 16341691, 19515364, 20510440, 28903495, 30025905, 30081045]; ALDH2 [PMID 28212632, 28903495]; BACH1 [PMID 28903495, 36096218]; GCLM [PMID 25728017, 28903495]; GSTT1 [PMID 25728017, 28903495]; HECTD4 [PMID 28212632, 28903495]; MT2A [PMID 22005883, 28903495]; MYL2 [PMID 28212632, 28903495]; SLC11A2 [PMID 25483413, 28903495]; SLC4A7 [PMID 17687451, 28903495]; STIM1 [PMID 24953315, 28903495]; TRPC1 [PMID 24953315, 28903495]; VDR [PMID 19515364, 20692022, 23433214, 28903495].
LHPP is affected by 17beta-hydroxy-17-methylestra-4,9,11-trien-3-one [PMID 17010196]; 3-isobutyl-1-methyl-7H-xanthine [PMID 28628672]; 4,4'-sulfonyldiphenol [PMID 31601247]; Aflatoxin B2 alpha [PMID 30157460]; O-methyleugenol [PMID 32234424]; acrylamide [PMID 32763439]; aflatoxin B1 [PMID 19770486, 20106945, 21641981, 22100608, 27153756, 30157460]; aristolochic acid A [PMID 33212167]; benzo[a]pyrene [PMID 19770486, 20106945, 21871943, 26238291, 27901495, 30157460 and 1 more]; benzo[a]pyrene diol epoxide I [PMID 26238291]; benzo[e]pyrene [PMID 30157460]; bisphenol A [PMID 28628672, 31601247]; butanal [PMID 26079696]; cadmium atom [PMID 24376830, 35301059]; cisplatin [PMID 27392435]; cyclosporin A [PMID 19770486, 20106945]; dexamethasone [PMID 28628672]; diethylstilbestrol [PMID 36621641]; doxorubicin [PMID 29803840]; fulvestrant [PMID 31601247]; hydrogen peroxide [PMID 20044591]; indometacin [PMID 28628672]; ivermectin [PMID 32959892]; lead(0) [PMID 28903495]; methapyrilene [PMID 30157460].
LHPP is affected by methylarsonous acid [PMID 18448484]; niclosamide [PMID 36318118]; silicon dioxide [PMID 25895662]; sodium arsenite [PMID 18448484]; sunitinib [PMID 31533062]; valproic acid [PMID 25979313].